Cadps: innate immunity interactions
Curated in InnateDB. Organism: Mus musculus.

Zfp322a interacts with Cadps (physical association; Cadps dna). chromatin immunoprecipitation array, embryonic stem cell line, PMID 24550733